Candidate Homo sapiens genes, from OCR of the figure and alias matching: IRF6, TNF, IL1A, IL1B, TLR1, TLR2, TLR3, TLR4, TLR5, TLR6, TLR7, TLR8, TLR9, TLR10, RELA, SYT1, GORASP1, WNK1, CD40, ARHGEF7, ASCC1, H3P40, TNFRSF1A, IL1R1, CHUK, IKBKB, IKBKG, IKBKE, TBK1, NFKBIA, FKBP4, GTF2H4, NFKB2, PMPCB, PSIP1, H3P42, RELB, PSMA1, PSMA2, PSMA3, PSMA4, PSMA5, PSMA6, PSMA7, PSMA8, PSMB1, PSMB10, PSMB2, PSMB3, PSMB4, PSMB5, PSMB6, PSMB7, PSMB8, PSMB9, PSMC1, PSMC2, PSMC3, PSMC4, PSMC5, PSMC6, PSMD1, PSMD10, PSMD11, PSMD12, PSMD13, PSMD14, PSMD2, PSMD3, PSMD4, PSMD5, PSMD6, PSMD7, PSMD8, PSMD9, PSME1, PSME2, PSME3, PSMF1, SEM1, USP5, CD40LG, TNFSF13B, TNFRSF13C, MAP3K14, MAP4K4, CUX1, OAS3, PMEL, SART3, TPX2, SND1, ASCC2

Caption: Canonical and non-canonical NF-κB signaling as inflammatory transcriptional pathways. The canonical pathway can be activated by inflammatory stimuli such as TLR, TNFR, and IL-1R signaling, leading to p65/p50-mediated transcription of inflammatory mediator genes. The non-canonical pathway involves NIK-dependent processing of p100 to p52 and RelB/p52-mediated transcriptional regulation. In this review, NF-κB is discussed as a glial inflammatory transcriptional coordinator relevant to AD neuroinflammation, rather than as a clinically validated stand-alone therapeutic target
Paper: Neuroinflammation in Alzheimer’s disease: glial crosstalk, pathological modulation, and therapeutic implications. Enhao Li, et al. Front Immunol. 2026 May 29;17(NA). PMC13259837, F2
Pathway figure: Canonical and non-canonical NFKB signaling as inflammatory transcriptional pathways
